YBX3 (Y-box binding protein 3)
Homo sapiens, CollecTRI

Content: signed transcription factor to target gene interactions collected from curated and text-mined resources

Activated targets (1):
- CCND1 (cyclin D1): ExTRI, NTNU curated; PMID 16508013, 19730435, 20133805

Repressed targets (5):
- CUBN (cubilin): ExTRI, NTNU curated; PMID 20133480
- FOS (Fos proto-oncogene, AP-1 transcription factor subunit): ExTRI, GEREDB; PMID 17934523
- HBG2 (hemoglobin subunit gamma 2): ExTRI, HTRI, NTNU curated; PMID 20636440
- VEGFA (vascular endothelial growth factor A): GEREDB; PMID 20623179
- VEGFC (vascular endothelial growth factor C): GEREDB; PMID 20623179

Targets with no sign in the literature, counted as activated by default (21):
- APP (amyloid beta precursor protein): ExTRI; PMID 10692164, 12644490
- CAT (catalase): ExTRI, GEREDB; PMID 10986275, 12900037, 18990187, 3534881
- CDK4 (cyclin dependent kinase 4): ExTRI; PMID 12566432
- EPHB4 (EPH receptor B4): ExTRI; PMID 9419421
- ERBB2 (erb-b2 receptor tyrosine kinase 2): ExTRI; PMID 10790369
- F11R (F11 receptor): ExTRI; PMID 20618685, 21257767
- GLB1 (galactosidase beta 1): ExTRI; PMID 9215808
- GSR (glutathione-disulfide reductase): ExTRI; PMID 1542022, 2256675
- GTPBP1 (GTP binding protein 1): ExTRI; PMID 21257767
- HSPA4 (heat shock protein family A (Hsp70) member 4): ExTRI; PMID 16407410
- KCNA1 (potassium voltage-gated channel subfamily A member 1): ExTRI; PMID 9442396
- KRAS (KRas proto-oncogene, GTPase): ExTRI; PMID 22711822
- LCT (lactase): ExTRI; PMID 10913087
- LHB (luteinizing hormone subunit beta): ExTRI; PMID 22053098
- LRP2 (LDL receptor related protein 2): ExTRI; PMID 20133480
- MUC1 (mucin 1, cell surface associated): ExTRI, GEREDB; PMID 15893750
- NEK1 (NIMA related kinase 1): ExTRI; PMID 20618685
- PRM1 (protamine 1): ExTRI; PMID 11564883
- TAF8 (TATA-box binding protein associated factor 8): ExTRI; PMID 10692164, 12644490
- YBX3 (Y-box binding protein 3): ExTRI; PMID 10913087, 15313206, 15893750, 16243807, 8530481
- ZDHHC2 (zDHHC palmitoyltransferase 2): ExTRI; PMID 10913087
